The E3 Ubiquitin Ligase SYVN1 Ubiquitinates Atlastins to Remodel the Endoplasmic Reticulum Network.
Source: Biofactoid, through Pathway Commons. Organism: Homo sapiens.
The pairs below are inferred automatically from reactions and complexes. Any citations are for those, not for the pair itself.

Binary relations derived from the pathway's reactions:
- SYVN1 changes the state of ATL1.

Genes (2): ATL1, SYVN1